RASSF4 (Homo sapiens): relations recorded in Comparative Toxicogenomics Database
This database curates links between chemicals and genes. Its gene-to-gene pairs are inferred by rule, often only because both genes are linked to the same chemical, so the cited papers may not show a direct effect.

RASSF4 has its expression controlled by INS [PMID 28628672]; NOG [PMID 27188386].
RASSF4 is affected by (+)-catechin [PMID 24763279]; (-)-demecolcine [PMID 23649840]; 17beta-estradiol [PMID 20660070]; 2,3,7,8-tetrachlorodibenzodioxine [PMID 21570461, 22298810]; 3-isobutyl-1-methyl-7H-xanthine [PMID 28628672]; CGP 52608 [PMID 28238834]; N(alpha)-methyl-L-tryptophan [PMID 31054353]; Vincristine [PMID 23649840]; acrylamide [PMID 28959563, 32763439]; aflatoxin B1 [PMID 30157460]; all-trans-retinoic acid [PMID 21934132, 33167477]; benzo[e]pyrene [PMID 30157460]; beta-naphthoflavone [PMID 32858204]; bilirubin IXalpha [PMID 20196124]; bisphenol A [PMID 26063408, 28628672, 30951980, 31601247, 36232920]; bisphenol F [PMID 28628672]; cisplatin [PMID 27392435]; copper(II) sulfate [PMID 19549813]; cyclosporin A [PMID 20106945, 25562108, 27989131]; dexamethasone [PMID 22733784, 25047013, 28628672]; dioxygen [PMID 26516004]; dorsomorphin [PMID 27188386]; entinostat [PMID 27188386]; ethanol [PMID 28986285]; formaldehyde [PMID 23649840].
RASSF4 is affected by gold molecular entity [PMID 34973136]; hydrogen peroxide [PMID 20044591]; indometacin [PMID 28628672]; ivermectin [PMID 32959892]; lead(0) [PMID 28903495]; methapyrilene [PMID 30157460]; methylmercury chloride [PMID 28001369]; nickel atom [PMID 24768652, 25583101]; paracetamol [PMID 29067470]; progesterone [PMID 20660070]; propanal [PMID 26079696]; protein kinase inhibitor [PMID 28003376]; silicon dioxide [PMID 25895662]; sodium arsenite [PMID 28589171, 29301061, 29361514]; sunitinib [PMID 31533062]; thimerosal [PMID 27188386]; trichostatin A [PMID 24935251, 26272509, 27188386]; urethane [PMID 28818685]; valproic acid [PMID 25979313, 27188386, 29154799].
RASSF4 is in a complex with RORA.